SLK (STE20-like kinase)
Signalling relations curated in SPIKE. Organism: Homo sapiens.

- Upstream: ATM regulates (effect not stated) SLK by phosphorylation [Matsuoka 2007, PMID 17525332]
- Interacts with: DAB2 [PMID 17474147]; ASAP1 [PMID 17474147]; SLC24A1 [PMID 17474147]; TSKS [PMID 17474147]; DLGAP2 [PMID 17474147]; AIRE [PMID 17474147]; NEK8 [PMID 17474147]; SHROOM2 [PMID 17474147]; BMP8B [PMID 17474147]; DDX41 [PMID 17474147]; CDK5R1 [PMID 17474147]; PRX [PMID 17474147]; HOXC8 [PMID 17474147]; SCARF2 [PMID 17474147]; PRKCQ (IP) [PMID 10383400]; PAX3 [PMID 17474147]; DUSP15 [PMID 17474147]; SYNJ2 [PMID 17474147]; SPHK1 (IP) [PMID 16316995]; SEMA7A [PMID 17474147]; FANCA [PMID 17474147]; DAP3 [PMID 17474147]; HCN2 [PMID 17474147]; RIMS2 [PMID 17474147]; PRKCD [PMID 10383400]
- Interacts with: NPVF [PMID 17474147]; ASAP2 [PMID 17474147]; SLK [PMID 14993658]; SLK [PMID 14993658]; FYB1 [PMID 17474147]; LAT [PMID 16938345]; CSMD2 [PMID 17474147]; EPS15 [PMID 17474147]; TULP1 [PMID 17474147]; NBEA [PMID 17474147]; SHANK3 [PMID 17474147]; DOCK1 [PMID 17474147]; IKBKE (Y2H) [PMID 17145710, 17353931]; DNASE1L2 [PMID 17474147]; MED14 [PMID 17474147]; SF3B4 [PMID 17474147]; EPB41L3 [PMID 17474147]; KMT2B [PMID 17474147]; NFS1 [PMID 17474147]; PRICKLE3 [PMID 17474147]; BCAR1 [PMID 17474147]; PPP1R9B [PMID 17474147]; PDIA2 [PMID 17474147]; PARD3 [PMID 17474147]; FLNA [PMID 17474147]
- Interacts with: GCFC2 [PMID 17474147]; PAX7 [PMID 17474147]; CNTNAP1 [PMID 17474147]; ABL2 [PMID 17474147]; GAD1 [PMID 17474147]; AKAP6 [PMID 17474147]; NR5A1 [PMID 17474147]; RASGRF2 [PMID 17474147]; SELENON [PMID 17474147]; PPP1R12A [PMID 17474147]; NCKAP5 [PMID 17474147]; SNX17 [PMID 17474147]; GSTZ1 [PMID 17474147]; ARHGAP33 (Y2H) [PMID 16777849]; HNRNPR [PMID 17474147]; GPR63 [PMID 17474147]; VPS13A [PMID 17474147]; POLD1 [PMID 17474147]; DLX4 [PMID 17474147]; EXTL3 [PMID 17474147]; FLNC [PMID 17474147]; TRIM39 [PMID 17474147]; MED28 [PMID 16899217]; SUV39H2 [PMID 17474147]; SLC25A15 [PMID 17474147]
- Interacts with: WIPF1 [PMID 17474147]; RTN4 [PMID 17474147]; TULP4 [PMID 17474147]; CKAP5 [PMID 17474147]; DKKL1 [PMID 17474147]; TGOLN2 [PMID 17474147]; FASLG [PMID 19807924]; CDC27 [PMID 17474147]; DLGAP1 [PMID 17474147]; ARHGEF11 [PMID 17474147]; IL3RA [PMID 17474147]; DNM3 [PMID 17474147]; DDX5 [PMID 9045636]; FCGR2C [PMID 17474147]; WNK2 [PMID 17474147]; NELFB [PMID 17474147]; NFASC [PMID 17474147]; FAM110A [PMID 17474147]; CELSR3 [PMID 17474147]; NCKIPSD [PMID 17474147]; FOXF2 [PMID 17474147]; ERBIN [PMID 17474147]; HDAC6 [PMID 17474147]; ATXN1 (Y2H) [PMID 16713569]; BAZ2A [PMID 17474147]
- Interacts with: MTTP [PMID 17474147]; RIMS1 [PMID 17474147]; NKX2-1 [PMID 17474147]; DLGAP4 [PMID 17474147]; TRAIP [PMID 17474147]; GUCY2D [PMID 17474147]; CDKL5 [PMID 17474147]; SLAMF7 (Y2H) [PMID 12421765]; LTBP2 [PMID 17474147]; LRBA [PMID 17474147]; MAP4K1 [PMID 17474147]; BRCA2 [PMID 17474147]; GABBR1 [PMID 17474147]; KAT2B [PMID 17474147]; DOCK3 [PMID 17474147]; CCR10 [PMID 17474147]